Calcium (part 3 of 4)
Rattus norvegicus, Comparative Toxicogenomics Database, MeSH D002118

- [Immunotoxins results in decreased calcium ion homeostasis] which results in increased abundance of Calcium, in Serum (PMID 32866523)
- [Immunotoxins results in decreased calcium ion homeostasis] which results in increased abundance of Calcium, in Urine (PMID 32866523)
- [Isoproterenol affects calcium ion homeostasis] which results in decreased abundance of Calcium, in Heart (PMID 38439645)
- [Isoproterenol affects calcium ion homeostasis] which results in decreased abundance of Calcium, in Serum (PMID 38439645)
- [[Lithium co-treated with Pilocarpine] affects calcium ion homeostasis] which results in decreased abundance of Calcium, in Serum (PMID 35595036)
- [[Lithium co-treated with Pilocarpine] affects calcium ion homeostasis] which results in increased abundance of Calcium, in Hippocampus (PMID 35595036)
- [Methylprednisolone results in decreased calcium ion homeostasis] which results in increased abundance of Calcium, in Serum (PMID 30291735)
- Nebivolol promotes the reaction [Alendronate inhibits the reaction [[Methylprednisolone results in decreased calcium ion homeostasis] which results in increased abundance of Calcium]], in Serum (PMID 30291735)
- [Oxidopamine affects calcium ion homeostasis] which results in increased abundance of Calcium, in Substantia Nigra (PMID 34302886)
- [Oxidopamine affects calcium ion homeostasis] which results in increased abundance of Calcium, in Corpus Striatum (PMID 34302886)
- p-coumaric acid inhibits the reaction [[Isoproterenol affects calcium ion homeostasis] which results in decreased abundance of Calcium], in Heart (PMID 38439645)
- p-coumaric acid inhibits the reaction [[Isoproterenol affects calcium ion homeostasis] which results in decreased abundance of Calcium], in Serum (PMID 38439645)
- [Permethrin affects calcium ion homeostasis] which results in increased abundance of Calcium, in Plasma (PMID 34224971)
- Resveratrol inhibits the reaction [[Oxidopamine affects calcium ion homeostasis] which results in increased abundance of Calcium], in Substantia Nigra (PMID 34302886)
- Resveratrol inhibits the reaction [[Oxidopamine affects calcium ion homeostasis] which results in increased abundance of Calcium], in Corpus Striatum (PMID 34302886)
- [Rotenone affects calcium ion homeostasis] which results in increased abundance of Calcium, in Plasma (PMID 35187747)
- taxifolin inhibits the reaction [[Rotenone affects calcium ion homeostasis] which results in increased abundance of Calcium], in Plasma (PMID 35187747)
- [[thallium sulfate results in increased abundance of Thallium] which affects calcium ion homeostasis] which results in increased abundance of Calcium, in Loop of Henle (PMID 39361050)
- [Theophylline results in decreased calcium ion homeostasis] which results in increased abundance of Calcium, in Urine (PMID 26851681)
- [Tobacco Smoke Pollution results in decreased calcium ion homeostasis] which results in decreased abundance of Calcium, in Blood (PMID 27818348)
- Dizocilpine Maleate inhibits the reaction [[Paraquat affects calcium ion import] which results in increased import of Calcium], in Hippocampus (PMID 34048864)
- [Paraquat affects calcium ion import] which results in increased import of Calcium, in Hippocampus (PMID 34048864)
- SB 216763 inhibits the reaction [[Paraquat affects calcium ion import] which results in increased import of Calcium], in Hippocampus (PMID 34048864)
- [Erythrosine results in decreased calcium ion transmembrane transport] which affects the transport of Calcium, in Brain, Microsomes (PMID 6098274)
- [intybin affects calcium ion transmembrane transport] which results in increased import of Calcium, in Neuroglia, Cell Line, Tumor (PMID 28011163)
- [SST-VEDI-1 compound results in decreased calcium ion transmembrane transport] which results in decreased secretion of Calcium, in Bone and Bones, Cell Line, Tumor (PMID 19064586)
- 9-phenanthrol affects the reaction [[[Adenosine Triphosphate affects cellular calcium ion homeostasis] which results in increased abundance of Calcium] which affects calcium-mediated signaling], in Molar, Dental Pulp, Stem Cells, Cells, Cultured, Intracellular Space (PMID 28758259)
- [[Adenosine Triphosphate affects cellular calcium ion homeostasis] which results in increased abundance of Calcium] which affects calcium-mediated signaling, in Molar, Dental Pulp, Stem Cells, Cells, Cultured, Intracellular Space (PMID 28758259)
- [[Chloroquine results in increased calcium-mediated signaling using intracellular calcium source] which results in increased abundance of Calcium] which affects the localization of SLC2A4 protein, in Muscle Cells, Cell Line (PMID 27160165)
- [[[[Chloroquine results in increased calcium-mediated signaling using intracellular calcium source] which results in increased abundance of Calcium] which affects the localization of SLC2A4 protein] which results in increased glucose import across plasma membrane] which results in increased uptake of Glucose, in Muscle Cells, Cell Line (PMID 27160165)
- [Calcium co-treated with Isoproterenol] results in increased cardiac muscle contraction, in Heart (PMID 1660941)
- Calcium deficiency results in decreased cell chemotaxis, in Cell Line, Tumor (PMID 6299536)
- Cyclic GMP inhibits the reaction [Calcium deficiency results in decreased cell chemotaxis], in Cell Line, Tumor (PMID 6299536)
- [Calcium co-treated with Isoproterenol] results in increased cell death, in Heart (PMID 1660941)
- Calcium deficiency promotes the reaction [palytoxin results in increased cell death], in Aorta, Myocytes, Smooth Muscle, Cell Line (PMID 16092085)
- Calcium inhibits the reaction [allyl alcohol results in increased cell death], in Hepatocytes, Cells, Cultured (PMID 8448811)
- Calcium inhibits the reaction [Ethacrynic Acid results in increased cell death], in Hepatocytes, Cells, Cultured (PMID 8448811)
- Calcium inhibits the reaction [Levodopa results in increased cell death], in Corpus Striatum, Neurons, Cells, Cultured (PMID 9383020)
- Calcium results in increased cell death, in Hippocampus, Neurons, Cells, Cultured (PMID 8884763)
- Calcium results in increased cell death, in Hypothalamus, Neurons, Cells, Cultured (PMID 8884763)
- Calcium results in increased cell death, in Olfactory Bulb, Neurons, Cells, Cultured (PMID 8884763)
- Calcium results in increased cell death, in Spinal Cord, Neurons, Cells, Cultured (PMID 8884763)
- Calcium results in increased cell death, in Neostriatum, Neurons, Cells, Cultured (PMID 8884763)
- [Vitamin E results in increased activity of Calcium] affects the reaction [Calcium inhibits the reaction [allyl alcohol results in increased cell death]], in Hepatocytes, Cells, Cultured (PMID 8448811)
- [Vitamin E results in increased activity of Calcium] affects the reaction [Calcium inhibits the reaction [Ethacrynic Acid results in increased cell death]], in Hepatocytes, Cells, Cultured (PMID 8448811)
- [(1-pentyl-1H-indol-3-yl)(2,2,3,3-tetramethylcyclopropyl)methanone affects cellular calcium ion homeostasis] which results in increased abundance of Calcium, in Myoblasts, Cardiac, Cell Line (PMID 35606921)
- 2-(4-morpholinyl)-8-phenyl-4H-1-benzopyran-4-one inhibits the reaction [ginsenoside Rg1 inhibits the reaction [[Lipopolysaccharides affects cellular calcium ion homeostasis] which results in increased abundance of Calcium]], in Myocytes, Cardiac, Cell Line, Mitochondria (PMID 34859534)
- 2-aminoethoxydiphenyl borate affects the reaction [[[gold tetrachloride, acid results in increased abundance of Gold] which affects cellular calcium ion homeostasis] which results in increased uptake of and results in increased abundance of Calcium], in Basophils, Cell Line, Tumor (PMID 21376117)
- 2-aminoethoxydiphenyl borate inhibits the reaction [[methylmercuric chloride affects cellular calcium ion homeostasis] which results in increased abundance of Calcium], in Cerebral Cortex, Neurons, Cells, Cultured, Cytosol (PMID 35678294)
- [[2-iodohexadecanal co-treated with TSHB protein] affects cellular calcium ion homeostasis] which affects the abundance of Calcium, in Thyroid Gland, Cell Line, Intracellular Space (PMID 27568464)
- 3-(5-(2,3-dichlorophenyl)-1H-tetrazol-1-yl)methylpyridine inhibits the reaction [ginsenoside Rg1 inhibits the reaction [[Lipopolysaccharides affects cellular calcium ion homeostasis] which results in increased abundance of Calcium]], in Myocytes, Cardiac, Cell Line, Mitochondria (PMID 34859534)
- 4,4'-Diisothiocyanostilbene-2,2'-Disulfonic Acid promotes the reaction [[methylmercuric chloride affects cellular calcium ion homeostasis] which results in increased abundance of Calcium], in Cerebral Cortex, Neurons, Cells, Cultured, Cytosol (PMID 35678294)
- [4-Aminopyridine affects cellular calcium ion homeostasis] which results in increased abundance of Calcium, in Cerebral Cortex, Presynaptic Terminals, Cytosol (PMID 35643327)
- 4-phenylbutyric acid inhibits the reaction [Acrylamide promotes the reaction [[elaidic acid affects cellular calcium ion homeostasis] which results in increased abundance of Calcium]], in Hepatic Stellate Cells, Cell Line, Transformed (PMID 38740238)
- 4-phenylbutyric acid inhibits the reaction [elaidic acid promotes the reaction [[Acrylamide affects cellular calcium ion homeostasis] which results in increased abundance of Calcium]], in Hepatic Stellate Cells, Cell Line, Transformed (PMID 38740238)
- [9-phenanthrol affects cellular calcium ion homeostasis] which results in decreased abundance of Calcium, in Urinary Bladder, Muscle, Smooth, Cells, Cultured, Intracellular Space (PMID 23283997)
- 9-phenanthrol inhibits the reaction [[Norepinephrine affects cellular calcium ion homeostasis] which results in increased abundance of Calcium], in Muscle, Skeletal, Arteries, Intracellular Space (PMID 35163382)
- 9-phenanthrol inhibits the reaction [[[Norepinephrine results in increased vasoconstriction] which affects cellular calcium ion homeostasis] which results in increased abundance of Calcium], in Muscle, Skeletal, Arteries, Intracellular Space (PMID 35163382)
- [[9-phenanthrol results in decreased channel activity] which affects cellular calcium ion homeostasis] which results in decreased abundance of Calcium, in Urinary Bladder, Muscle, Smooth, Cells, Cultured, Intracellular Space (PMID 23283997)
- Acetylcysteine inhibits the reaction [[Bupivacaine affects cellular calcium ion homeostasis] which results in increased abundance of Calcium], in Myoblasts, Cardiac, Cell Line, Intracellular Space (PMID 35135371)
- [Acrylamide affects cellular calcium ion homeostasis] which results in increased abundance of Calcium, in Hepatic Stellate Cells, Cell Line, Transformed (PMID 38740238)
- Acrylamide promotes the reaction [[elaidic acid affects cellular calcium ion homeostasis] which results in increased abundance of Calcium], in Hepatic Stellate Cells, Cell Line, Transformed (PMID 38740238)
- [Adenosine Triphosphate affects cellular calcium ion homeostasis] which results in increased abundance of Calcium, in Molar, Dental Pulp, Stem Cells, Cells, Cultured, Intracellular Space (PMID 28758259)
- agomelatine inhibits the reaction [[Galactose affects cellular calcium ion homeostasis] which results in increased abundance of Calcium], in Hippocampus, Neurons (PMID 34673010)
- [Arsenic Trioxide affects cellular calcium ion homeostasis] which results in increased import of Calcium, in Embryo, Mammalian, Myocytes, Cardiac (PMID 34037972)
- bisindolylmaleimide I inhibits the reaction [[4-Aminopyridine affects cellular calcium ion homeostasis] which results in increased abundance of Calcium], in Cerebral Cortex, Presynaptic Terminals, Cytosol (PMID 35643327)
- [Bupivacaine affects cellular calcium ion homeostasis] which results in increased abundance of Calcium, in Myoblasts, Cardiac, Cell Line, Intracellular Space (PMID 35135371)
- CACNA1C protein affects the reaction [[[gold tetrachloride, acid results in increased abundance of Gold] which affects cellular calcium ion homeostasis] which results in increased uptake of and results in increased abundance of Calcium], in Basophils, Cell Line, Tumor (PMID 21376117)
- CACNA1C protein affects the reaction [Nifedipine affects the reaction [[[gold tetrachloride, acid results in increased abundance of Gold] which affects cellular calcium ion homeostasis] which results in increased uptake of and results in increased abundance of Calcium]], in Basophils, Cell Line, Tumor (PMID 21376117)
- [[Cadmium Chloride results in increased abundance of Cadmium] which affects cellular calcium ion homeostasis] which results in increased abundance of Calcium, in Erythrocytes (PMID 26089033)
- [Capsaicin affects cellular calcium ion homeostasis] which results in increased abundance of Calcium, in Ganglia, Spinal, Cells, Cultured (PMID 23264033)
- [Clioquinol affects cellular calcium ion homeostasis] which results in increased abundance of Calcium, in Brain, Cell Line, Tumor, Intracellular Space (PMID 33511738)
- [Clomipramine affects the reaction [Adenosine Triphosphate affects cellular calcium ion homeostasis]] which results in decreased import of Calcium, in Liver, Mitochondria (PMID 37217012)
- [Clomipramine affects the reaction [Succinic Acid affects cellular calcium ion homeostasis]] which results in decreased import of Calcium, in Liver, Mitochondria (PMID 37217012)
- [Clomipramine affects the reaction [Succinic Acid affects cellular calcium ion homeostasis]] which results in increased export of Calcium, in Liver, Mitochondria (PMID 37217012)
- Cobalt inhibits the reaction [[Capsaicin affects cellular calcium ion homeostasis] which results in increased abundance of Calcium], in Ganglia, Spinal, Cells, Cultured (PMID 23264033)
- Cobalt inhibits the reaction [[[Capsaicin affects cellular calcium ion homeostasis] which results in increased abundance of Calcium] which results in increased abundance of Cobalt], in Ganglia, Spinal, Cells, Cultured (PMID 23264033)
- [Diethylhexyl Phthalate affects cellular calcium ion homeostasis] which results in increased abundance of Calcium, in Pancreas, Cell Line, Tumor, Intracellular Space (PMID 25418486)
- Diltiazem inhibits the reaction [[[gold tetrachloride, acid results in increased abundance of Gold] which affects cellular calcium ion homeostasis] which results in increased uptake of and results in increased abundance of Calcium], in Basophils, Cell Line, Tumor (PMID 21376117)
- Docosahexaenoic Acids affects the reaction [[MECP2 protein affects cellular calcium ion homeostasis] which affects the abundance of Calcium], in Astrocytes, Cells, Cultured, Intracellular Space (PMID 35174922)
- ebselen inhibits the reaction [[[gold tetrachloride, acid results in increased abundance of Gold] which affects cellular calcium ion homeostasis] which results in increased uptake of and results in increased abundance of Calcium], in Basophils, Cell Line, Tumor (PMID 21376117)
- [elaidic acid affects cellular calcium ion homeostasis] which results in increased abundance of Calcium, in Hepatic Stellate Cells, Cell Line, Transformed (PMID 38740238)
- elaidic acid promotes the reaction [[Acrylamide affects cellular calcium ion homeostasis] which results in increased abundance of Calcium], in Hepatic Stellate Cells, Cell Line, Transformed (PMID 38740238)
- Emulsions inhibits the reaction [[Bupivacaine affects cellular calcium ion homeostasis] which results in increased abundance of Calcium], in Myoblasts, Cardiac, Cell Line, Intracellular Space (PMID 35135371)
- [Galactose affects cellular calcium ion homeostasis] which results in increased abundance of Calcium, in Hippocampus, Neurons (PMID 34673010)
- ginsenoside Rg1 inhibits the reaction [[Lipopolysaccharides affects cellular calcium ion homeostasis] which results in increased abundance of Calcium], in Myocytes, Cardiac, Cell Line, Mitochondria (PMID 34859534)
- [[gold tetrachloride, acid results in increased abundance of Gold] which affects cellular calcium ion homeostasis] which results in increased uptake of and results in increased abundance of Calcium, in Basophils, Cell Line, Tumor (PMID 21376117)
- Grape Seed Proanthocyanidins inhibits the reaction [[[Cadmium Chloride results in increased abundance of Cadmium] which affects cellular calcium ion homeostasis] which results in increased abundance of Calcium], in Erythrocytes (PMID 26089033)
- [Isoflurophate affects cellular calcium ion homeostasis] which results in increased abundance of Calcium, in CA1 Region, Hippocampal, Neurons (PMID 32592718)
- Ketamine inhibits the reaction [[Isoflurophate affects cellular calcium ion homeostasis] which results in increased abundance of Calcium], in CA1 Region, Hippocampal, Neurons (PMID 32592718)
- lappaconitine inhibits the reaction [[4-Aminopyridine affects cellular calcium ion homeostasis] which results in increased abundance of Calcium], in Cerebral Cortex, Presynaptic Terminals, Cytosol (PMID 35643327)
- [Lipopolysaccharides affects cellular calcium ion homeostasis] which results in increased abundance of Calcium, in Myocytes, Cardiac, Cell Line, Mitochondria (PMID 34859534)
- [MECP2 protein affects cellular calcium ion homeostasis] which affects the abundance of Calcium, in Astrocytes, Cells, Cultured, Intracellular Space (PMID 35174922)
- Melatonin inhibits the reaction [[Galactose affects cellular calcium ion homeostasis] which results in increased abundance of Calcium], in Hippocampus, Neurons (PMID 34673010)
- Memantine inhibits the reaction [[Isoflurophate affects cellular calcium ion homeostasis] which results in increased abundance of Calcium], in CA1 Region, Hippocampal, Neurons (PMID 32592718)
- [methylmercuric chloride affects cellular calcium ion homeostasis] which results in increased abundance of Calcium, in Cerebral Cortex, Neurons, Cells, Cultured, Cytosol (PMID 35678294)
- MitoTEMPO inhibits the reaction [[Bupivacaine affects cellular calcium ion homeostasis] which results in increased abundance of Calcium], in Myoblasts, Cardiac, Cell Line, Intracellular Space (PMID 35135371)
- [Monocrotophos affects cellular calcium ion homeostasis] which results in decreased uptake of Calcium, in Muscles, Mitochondria (PMID 19730754)
- Nifedipine affects the reaction [[[gold tetrachloride, acid results in increased abundance of Gold] which affects cellular calcium ion homeostasis] which results in increased uptake of and results in increased abundance of Calcium], in Basophils, Cell Line, Tumor (PMID 21376117)
- [Norepinephrine affects cellular calcium ion homeostasis] which results in increased abundance of Calcium, in Muscle, Skeletal, Arteries, Intracellular Space (PMID 35163382)
- [[Norepinephrine results in increased vasoconstriction] which affects cellular calcium ion homeostasis] which results in increased abundance of Calcium, in Muscle, Skeletal, Arteries, Intracellular Space (PMID 35163382)
- PD 98058 inhibits the reaction [[4-Aminopyridine affects cellular calcium ion homeostasis] which results in increased abundance of Calcium], in Cerebral Cortex, Presynaptic Terminals, Cytosol (PMID 35643327)
- Phloretin inhibits the reaction [[Arsenic Trioxide affects cellular calcium ion homeostasis] which results in increased import of Calcium], in Embryo, Mammalian, Myocytes, Cardiac (PMID 34037972)
- pimagedine inhibits the reaction [[Pyruvaldehyde affects cellular calcium ion homeostasis] which results in increased abundance of Calcium], in Myocytes, Cardiac, Cells, Cultured, Intracellular Space (PMID 38555048)
- [[Potassium Iodide co-treated with TSHB protein] affects cellular calcium ion homeostasis] which affects the abundance of Calcium, in Thyroid Gland, Cell Line, Intracellular Space (PMID 27568464)
- Procaine inhibits the reaction [[methylmercuric chloride affects cellular calcium ion homeostasis] which results in increased abundance of Calcium], in Cerebral Cortex, Neurons, Cells, Cultured, Cytosol (PMID 35678294)
- [Pyruvaldehyde affects cellular calcium ion homeostasis] which results in increased abundance of Calcium, in Myocytes, Cardiac, Cells, Cultured, Intracellular Space (PMID 38555048)
- Ruthenium Red promotes the reaction [[methylmercuric chloride affects cellular calcium ion homeostasis] which results in increased abundance of Calcium], in Cerebral Cortex, Neurons, Cells, Cultured, Cytosol (PMID 35678294)
- Verapamil inhibits the reaction [[Pyruvaldehyde affects cellular calcium ion homeostasis] which results in increased abundance of Calcium], in Myocytes, Cardiac, Cells, Cultured, Intracellular Space (PMID 38555048)
- Calcium results in increased cellular response to diterpene, in Brain, Endoplasmic Reticulum (PMID 29170096)
- [Calcium results in increased cellular response to diterpene] which results in increased susceptibility to Ryanodine, in Brain, Endoplasmic Reticulum (PMID 29170096)
- Calcium results in increased cellular response to lead ion, in Brain, Endoplasmic Reticulum (PMID 29170096)
- Calcium affects channel activity, in Dental Pulp, Stem Cells, Cells, Cultured, Intracellular Space (PMID 28758259)
- [Calcium affects mitochondrial permeability transition pore complex] which results in increased channel activity, in Liver, Mitochondria (PMID 24026541)
- hydroquinone promotes the reaction [[Calcium affects mitochondrial permeability transition pore complex] which results in increased channel activity], in Liver, Mitochondria (PMID 24026541)
- Quercetin inhibits the reaction [[Calcium affects mitochondrial permeability transition pore complex] which results in increased channel activity], in Liver, Mitochondria (PMID 24026541)
- robustaside B inhibits the reaction [[Calcium affects mitochondrial permeability transition pore complex] which results in increased channel activity], in Liver, Mitochondria (PMID 24026541)
- Calcium affects the reaction [Lithium results in increased chemical synaptic transmission], in Hippocampus (PMID 9749771)
- 9-phenanthrol inhibits the reaction [Calcium results in increased chloride channel activity], in Cerebral Arteries, Muscle Cells (PMID 25573456)
- Calcium results in increased chloride channel activity, in Cerebral Arteries, Muscle Cells (PMID 25573456)
- [Calcium results in increased activity of PON1 protein] which results in increased detoxification, in Liver, Subcellular Fractions (PMID 27132127)
- 2-aminoethoxydiphenyl borate inhibits the reaction [[methylmercuric chloride affects endoplasmic reticulum calcium ion homeostasis] which results in increased export of Calcium], in Cerebral Cortex, Neurons, Cells, Cultured, Endoplasmic Reticulum (PMID 35678294)
- Diethylhexyl Phthalate inhibits the reaction [[Thapsigargin affects endoplasmic reticulum calcium ion homeostasis] which results in increased export of Calcium], in Pancreas, Cell Line, Tumor, Intracellular Space (PMID 25418486)
- [methylmercuric chloride affects endoplasmic reticulum calcium ion homeostasis] which results in increased export of Calcium, in Cerebral Cortex, Neurons, Cells, Cultured, Endoplasmic Reticulum (PMID 35678294)
- Procaine inhibits the reaction [[methylmercuric chloride affects endoplasmic reticulum calcium ion homeostasis] which results in increased export of Calcium], in Cerebral Cortex, Neurons, Cells, Cultured, Endoplasmic Reticulum (PMID 35678294)
- [Thapsigargin affects endoplasmic reticulum calcium ion homeostasis] which results in increased export of Calcium, in Pancreas, Cell Line, Tumor, Intracellular Space (PMID 25418486)
- [Zinc co-treated with Iron co-treated with Calcium] inhibits the reaction [lead acetate affects erythrocyte homeostasis], in Blood (PMID 22534743)
- Calcium deficiency inhibits the reaction [Rhodopsin results in increased evoked excitatory postsynaptic potential], in Dorsal Raphe Nucleus, Serotonergic Neurons (PMID 27114535)
- Calcium inhibits the reaction [Gentamicins results in decreased glomerular filtration], in Kidney (PMID 1322021)
- Calcium deficiency inhibits the reaction [Phenylephrine results in increased gluconeogenesis], in Liver (PMID 3191164)
- Calcium results in increased gluconeogenesis, in Hepatocytes, Cells, Cultured (PMID 747659)
- Calcium deficiency results in decreased glucose import across plasma membrane, in Liver, Epithelial Cells, Cell Line (PMID 10970766)
- [[[Chloroquine results in increased abundance of Calcium] which affects the localization of SLC2A4 protein] which results in increased glucose import across plasma membrane] which results in increased uptake of Glucose, in Muscle Cells, Cell Line (PMID 27160165)
- Ionomycin inhibits the reaction [Calcium deficiency results in decreased glucose import across plasma membrane], in Liver, Epithelial Cells, Cell Line (PMID 10970766)
- Calcium deficiency inhibits the reaction [hippuric acid results in decreased glucose metabolic process], in Kidney Cortex (PMID 1706104)
- [4-Aminopyridine co-treated with Calcium deficiency] results in increased glutamate secretion, in Cerebral Cortex, Synaptosomes (PMID 35643327)
- Calcium affects the reaction [sodium arsenite results in decreased glutathione peroxidase activity], in Cerebral Cortex (PMID 24184500)
- Calcium affects the reaction [sodium arsenite results in decreased glutathione peroxidase activity], in Cerebellum (PMID 24184500)
- Calcium affects the reaction [sodium arsenite results in decreased glutathione peroxidase activity], in Hippocampus (PMID 24184500)
- [Calcium co-treated with Zinc] affects the reaction [monoisoamyl-2,3-dimercaptosuccinate affects the reaction [sodium arsenite results in decreased glutathione peroxidase activity]], in Cerebral Cortex (PMID 24184500)
- [Calcium co-treated with Zinc] affects the reaction [monoisoamyl-2,3-dimercaptosuccinate affects the reaction [sodium arsenite results in decreased glutathione peroxidase activity]], in Cerebellum (PMID 24184500)
- [Calcium co-treated with Zinc] affects the reaction [monoisoamyl-2,3-dimercaptosuccinate affects the reaction [sodium arsenite results in decreased glutathione peroxidase activity]], in Hippocampus (PMID 24184500)
- [Calcium co-treated with Zinc] affects the reaction [sodium arsenite results in decreased glutathione peroxidase activity], in Cerebral Cortex (PMID 24184500)
- [Calcium co-treated with Zinc] affects the reaction [sodium arsenite results in decreased glutathione peroxidase activity], in Cerebellum (PMID 24184500)
- [Calcium co-treated with Zinc] affects the reaction [sodium arsenite results in decreased glutathione peroxidase activity], in Hippocampus (PMID 24184500)
- Calcium affects the reaction [sodium arsenite results in increased glutathione transferase activity], in Cerebral Cortex (PMID 24184500)
- Calcium affects the reaction [sodium arsenite results in increased glutathione transferase activity], in Cerebellum (PMID 24184500)
- Calcium affects the reaction [sodium arsenite results in increased glutathione transferase activity], in Hippocampus (PMID 24184500)
- [Calcium co-treated with Zinc] affects the reaction [monoisoamyl-2,3-dimercaptosuccinate affects the reaction [sodium arsenite results in increased glutathione transferase activity]], in Cerebral Cortex (PMID 24184500)
- [Calcium co-treated with Zinc] affects the reaction [monoisoamyl-2,3-dimercaptosuccinate affects the reaction [sodium arsenite results in increased glutathione transferase activity]], in Cerebellum (PMID 24184500)
- [Calcium co-treated with Zinc] affects the reaction [monoisoamyl-2,3-dimercaptosuccinate affects the reaction [sodium arsenite results in increased glutathione transferase activity]], in Hippocampus (PMID 24184500)
- [Calcium co-treated with Zinc] affects the reaction [sodium arsenite results in increased glutathione transferase activity], in Cerebral Cortex (PMID 24184500)
- [Calcium co-treated with Zinc] affects the reaction [sodium arsenite results in increased glutathione transferase activity], in Cerebellum (PMID 24184500)
- [Calcium co-treated with Zinc] affects the reaction [sodium arsenite results in increased glutathione transferase activity], in Hippocampus (PMID 24184500)
- Calcium affects the reaction [Methotrexate results in increased glycogen catabolic process], in Liver (PMID 7713362)
- Calcium affects the reaction [Naproxen inhibits the reaction [Norepinephrine results in increased glycogen catabolic process]], in Liver (PMID 7713362)
- Calcium affects the reaction [Norepinephrine results in increased glycogen catabolic process], in Liver (PMID 7713362)
